Industrial Waste
Homo sapiens, Comparative Toxicogenomics Database, MeSH D007220

Interactions in context:
- [Industrial Waste results in increased abundance of Polycyclic Aromatic Hydrocarbons] which results in increased expression of CXCL10 protein (PMID 31352259)
- [[Industrial Waste results in increased abundance of Trace Elements] which results in increased abundance of Arsenic] which affects the expression of CYP1A1 mRNA (PMID 34083740)
- [Industrial Waste results in increased abundance of 2,2',3,4,4',5',6-heptabromodiphenyl ether] which results in increased expression of DIO1 mRNA (PMID 31454572)
- [Industrial Waste results in increased abundance of dechlorane plus] which results in increased expression of DIO1 mRNA (PMID 31454572)
- [Industrial Waste results in increased abundance of Flame Retardants] which results in increased expression of DIO1 mRNA (PMID 31454572)
- [Industrial Waste results in increased abundance of hexabrominated diphenyl ether 153] which results in increased expression of DIO1 mRNA (PMID 31454572)
- [Industrial Waste results in increased abundance of Polycyclic Aromatic Hydrocarbons] which results in increased expression of IL1B protein (PMID 31352259)
- Industrial Waste inhibits the reaction [Progesterone results in increased expression of PGR protein] (PMID 18262749)
- [Industrial Waste results in increased abundance of 1,2-bis(2,4,6-tribromophenoxy)ethane] which results in increased expression of SERPINA7 protein (PMID 31454572)
- [Industrial Waste results in increased abundance of 2,2',3,4,4',5',6-heptabromodiphenyl ether] which results in decreased expression of SERPINA7 protein (PMID 31454572)
- [Industrial Waste results in increased abundance of 2,2',4,4',5-brominated diphenyl ether] which results in increased expression of SERPINA7 protein (PMID 31454572)
- [Industrial Waste results in increased abundance of 2-ethylhexyl 2,3,4,5-tetrabromobenzoate] which results in decreased expression of SERPINA7 protein (PMID 31454572)
- [Industrial Waste results in increased abundance of decabromobiphenyl ether] which results in decreased expression of SERPINA7 protein (PMID 31454572)
- [Industrial Waste results in increased abundance of dechlorane plus] which results in decreased expression of SERPINA7 protein (PMID 31454572)
- [Industrial Waste results in increased abundance of Flame Retardants] which results in decreased expression of SERPINA7 protein (PMID 31454572)
- [Industrial Waste results in increased abundance of Halogenated Diphenyl Ethers] which results in decreased expression of SERPINA7 protein (PMID 31454572)
- [Industrial Waste results in increased abundance of hexabrominated diphenyl ether 153] which results in decreased expression of SERPINA7 protein (PMID 31454572)
- [Industrial Waste results in increased abundance of hexabromodiphenyl ether 154] which results in decreased expression of SERPINA7 protein (PMID 31454572)
- [[Industrial Waste results in increased abundance of Trace Elements] which results in increased abundance of Arsenic] which affects the expression of SOD1 mRNA (PMID 34083740)
- [[Industrial Waste results in increased abundance of Trace Elements] which results in increased abundance of Barium] which affects the expression of SOD1 mRNA (PMID 34083740)
- [[Industrial Waste results in increased abundance of Trace Elements] which results in increased abundance of Tin] which affects the expression of SOD1 mRNA (PMID 34083740)
- [[Industrial Waste results in increased abundance of Trace Elements] which results in increased abundance of Tungsten] which affects the expression of SOD1 mRNA (PMID 34083740)
- [Industrial Waste results in increased abundance of 2,2',3',4,4',5-hexachlorobiphenyl] which results in decreased expression of TG protein (PMID 31454572)
- [Industrial Waste results in increased abundance of 2,4,5,2',4',5'-hexachlorobiphenyl] which results in decreased expression of TG protein (PMID 31454572)
- [Industrial Waste results in increased abundance of 2,2',3,3',4,4',5,5',6-nonabromodiphenyl ether] which results in decreased expression of THRA mRNA (PMID 31454572)
- [Industrial Waste results in increased abundance of 2,2',3,4,4',5',6-heptabromodiphenyl ether] which results in decreased expression of THRA mRNA (PMID 31454572)
- [Industrial Waste results in increased abundance of 2,2',3',4,4',5-hexachlorobiphenyl] which results in decreased expression of THRA mRNA (PMID 31454572)
- [Industrial Waste results in increased abundance of 2,2',4,4'-tetrabromodiphenyl ether] which results in decreased expression of THRA mRNA (PMID 31454572)
- [Industrial Waste results in increased abundance of 2-ethylhexyl 2,3,4,5-tetrabromobenzoate] which results in decreased expression of THRA mRNA (PMID 31454572)
- [Industrial Waste results in increased abundance of bis(2-ethylhexyl) 2,3,4,5-tetrabromophthalate] which results in decreased expression of THRA mRNA (PMID 31454572)
- [Industrial Waste results in increased abundance of dechlorane plus] which results in decreased expression of THRA mRNA (PMID 31454572)
- [Industrial Waste results in increased abundance of Flame Retardants] which results in decreased expression of THRA mRNA (PMID 31454572)
- [Industrial Waste results in increased abundance of Halogenated Diphenyl Ethers] which results in decreased expression of THRA mRNA (PMID 31454572)
- [Industrial Waste results in increased abundance of hexabrominated diphenyl ether 153] which results in decreased expression of THRA mRNA (PMID 31454572)
- [Industrial Waste results in increased abundance of PCB 180] which results in decreased expression of THRA mRNA (PMID 31454572)
- [Industrial Waste results in increased abundance of 2,5,2',5'-tetrachlorobiphenyl] which results in decreased expression of THRB mRNA (PMID 31454572)
- [Industrial Waste results in increased abundance of decabromodiphenyl ethane] which results in increased expression of THRB mRNA (PMID 31454572)
- [Industrial Waste results in increased abundance of hexabrominated diphenyl ether 153] which results in decreased expression of THRB mRNA (PMID 31454572)
- [Industrial Waste results in increased abundance of Flame Retardants] which results in decreased expression of TSHB protein (PMID 31454572)

Effects on cell and tissue processes:
- [[Industrial Waste results in increased abundance of Lead] which affects cholesterol metabolic process] which results in decreased abundance of Cholesterol, HDL, in Blood (PMID 39461408)
- [[Industrial Waste results in increased abundance of Lead] which affects cholesterol metabolic process] which results in increased abundance of Cholesterol, LDL, in Blood (PMID 39461408)
- [Industrial Waste results in increased abundance of Lead] which results in increased eosinophil differentiation, in Blood, Eosinophils (PMID 39461408)
- [Industrial Waste results in increased abundance of Lead] which results in increased erythrocyte development, in Blood, Erythrocytes (PMID 39461408)
- [Industrial Waste results in increased abundance of Cadmium] which results in decreased hemopoiesis, in Blood (PMID 39461408)
- [Industrial Waste results in increased abundance of Lead] which results in decreased hemopoiesis, in Blood (PMID 39461408)
- [[Industrial Waste results in increased abundance of Polycyclic Aromatic Hydrocarbons] which results in increased interleukin-1 beta production] which results in increased expression of IL1B protein, in Serum (PMID 31352259)
- [[Industrial Waste results in increased abundance of Polycyclic Aromatic Hydrocarbons] which results in increased IP-10 production] which results in increased expression of CXCL10 protein, in Serum (PMID 31352259)
- [Industrial Waste results in increased abundance of Polycyclic Aromatic Hydrocarbons] which affects lymphocyte homeostasis, in Blood, Lymphocytes (PMID 31352259)
- [[Industrial Waste results in increased abundance of Trace Elements] which results in increased abundance of Molybdenum] which affects lymphocyte homeostasis, in Lymphocytes (PMID 34083740)
- [[Industrial Waste results in increased abundance of Trace Elements] which results in increased abundance of Zinc] which affects lymphocyte homeostasis, in Lymphocytes (PMID 34083740)
- [[Industrial Waste results in increased abundance of Trace Elements] which results in increased abundance of Barium] which results in decreased platelet formation, in Blood Platelets (PMID 34083740)
- [[Industrial Waste results in increased abundance of Trace Elements] which results in increased abundance of Cobalt] which results in decreased platelet formation, in Blood Platelets (PMID 34083740)
- [[Industrial Waste results in increased abundance of Trace Elements] which results in increased abundance of Copper] which results in decreased platelet formation, in Blood Platelets (PMID 34083740)
- [[Industrial Waste results in increased abundance of Trace Elements] which results in increased abundance of Lead] which results in decreased platelet formation, in Blood Platelets (PMID 34083740)
- [[Industrial Waste results in increased abundance of Trace Elements] which results in increased abundance of Molybdenum] which results in decreased platelet formation, in Blood Platelets (PMID 34083740)
- [[Industrial Waste results in increased abundance of Trace Elements] which results in increased abundance of Tin] which results in decreased platelet formation, in Blood Platelets (PMID 34083740)
- [[Industrial Waste results in increased abundance of Trace Elements] which results in increased abundance of Tungsten] which results in decreased platelet formation, in Blood Platelets (PMID 34083740)
- [Industrial Waste results in increased abundance of Lead] which results in decreased platelet morphogenesis, in Blood, Blood Platelets (PMID 39461408)
- [Industrial Waste results in increased abundance of Polycyclic Aromatic Hydrocarbons] which affects platelet morphogenesis, in Blood, Blood Platelets (PMID 31352259)
- [Industrial Waste results in increased abundance of Lead] which affects regulation of blood pressure, in Cardiovascular System (PMID 39461408)
- [Industrial Waste results in increased abundance of Nickel] which affects regulation of mitochondrial DNA metabolic process, in Blood Cells, Mitochondria (PMID 32387852)
- [Industrial Waste results in increased abundance of Metals] which affects regulation of telomere maintenance via telomere lengthening, in Blood Cells, Telomere (PMID 32387852)
- [Industrial Waste results in increased abundance of Nickel] which affects regulation of telomere maintenance via telomere lengthening, in Blood Cells, Telomere (PMID 32387852)
- [[Industrial Waste results in increased abundance of Lead] which affects triglyceride metabolic process] which results in decreased abundance of Triglycerides, in Blood (PMID 39461408)
